Organism: Homo sapiens

Transport:
Captopril: Cytoplasm => Cell Membrane; transporter in Membrane
Captopril: Cell Membrane => Cytoplasm; transporter in Cell Membrane
Benazeprilat: Liver => Blood Vessel; transporter in Cell Membrane

Function:
Proton-coupled intake of oligopeptides of 2 to 4 amino acids with a preference for dipeptides. May constitute a major route for the absorption of protein digestion end-products

Enzyme or complex: Solute carrier family 15 member 1 (SLC15A1, UniProt P46059)